Regulon: NmlR regulon
Organism: Azotobacter vinelandii AvOP
Source: RegPrecise 3
Regulator type: Transcription factor
Regulation mode: activator
Size: 2 genes in 1 operons
Method: comparative genomics reconstruction; positions are relative to the first gene's start codon
Biological process: Carbonyl stress response
Effector: Diamide
Regulator family: MerR
Regulator locus tag: Avin_02350
Regulog: NmlR - Pseudomonadaceae

Regulated operons:
Operon nmlR-pcaC
  Site: CTTGGAGCGCACTCGAAC at -33 (score 5.2)
  nmlR (Avin_02350): Carbonyl stress transcriptional regulator, MerR family
  pcaC (Avin_02340): 4-carboxymuconolactone decarboxylase (EC 4.1.1.44)
